Organism: Oryctolagus cuniculus
Source: PhosphoSitePlus regulatory sites

Modified sites with a known effect (7):
- S533 phosphorylation: RISKSKFsRYWRRWN | function: activity, inhibited | PMID 10692404
- S1517 phosphorylation: DYLTRDWsILGPHHL | domain Ion_trans | function: activity, induced | PMID 16537462; 16820363
- S1575 phosphorylation: VACKRLVsMNMPLNS | domain GPHH | function: activity, induced | PMID 16820363
- S1700 phosphorylation: PEIRRAIsGDLTAEE | domain CAC1F_C | function: activity, induced | note: induces CaV1.2 activity; regulates basal activity of CACNA1C channels; required for stimulation of CACNA1C channels activity | PMID 20876873; 36215501
- T1704 phosphorylation: RAISGDLtAEEELDK | domain CAC1F_C | function: activity, induced | note: induces CaV1.2 activity | PMID 20876873; 28295363; 36215501
- S1829 phosphorylation: EGHGSPLsPAVRAQE | domain CAC1F_C | function: activity, induced | PMID 15044319
- S1928 phosphorylation: ASLGRRAsFHLECLK | domain CAC1F_C | function: activity, induced; activity, inhibited | PMID 16648185; 20937253

Protein: CACB (calcium voltage-gated channel subunit alpha1 C)
Protein type: Channel, calcium; Membrane protein, integral; Membrane protein, multi-pass
UniProt: P15381
